Acetyl-CoA biosynthesis in Streptococcus pyogenes serotype M6 (strain ATCC BAA-946 / MGAS10394)

Class: Metabolic intermediate biosynthesis

Sub-pathway: acetyl-CoA from acetate
Step 1 of 2: Acetate kinase, gene ackA (M6_Spy0142), UniProt Q5XE86, EC 2.7.2.1
  acetate + ATP = acetyl phosphate + ADP [RHEA:11352]
  Cofactors: Mg(2+), Mn(2+)
  Location: Cytoplasm
  Function: Catalyzes the formation of acetyl phosphate from acetate and ATP. Can also catalyze the reverse reaction.
  Evidence for the pathway: by sequence model
